itgb1b (ZFIN:ZDB-GENE-030909-10)
GO-CAM causal activity model. Organism: Danio rerio.

Annotated activities:
- itgb1b acts causally upstream of or within Kupffer's vesicle development [PMID 20843856]
- itgb1b acts causally upstream of or within determination of left/right symmetry [PMID 21876750]
- itgb1b acts causally upstream of or within cell migration involved in gastrulation [PMID 20843856]
- itgb1b acts causally upstream of or within blood vessel development [PMID 30151851]
- itgb1b acts causally upstream of or within cell migration [PMID 24599960]
- itgb1b acts causally upstream of or within sarcomere organization [PMID 26310270]
- itgb1b acts causally upstream of or within cell adhesion [PMID 30566586]
- itgb1b acts causally upstream of or within cardiac muscle cell development [PMID 26310270]
- itgb1b acts causally upstream of or within regulation of vascular permeability [PMID 30151851]
- itgb1b has protein heterodimerization activity [PMID 19747169]